Ligand: phaclofen
Type: synthetic organic

Targets:
1. GABAB receptor [Gabbr1|Gabbr2|Kctd8|Kctd12|Kctd16] (antagonist; pIC50 4.1; rat; PMID 12037141)
2. GABAB receptor [GABBR1|GABBR2|KCTD8|KCTD12|KCTD16] (antagonist; pKi 3.9; human; PMID 11082110)